Translational control in antidepressant action
Comprehensive Genome-Wide Approaches to Activity-Dependent Translational Control in Neurons. Han Kyoung Choe, et al. Int J Mol Sci. 2020 Mar;21(5):1592. PMC7084349, F2

Translational control in antidepressant action. Antidepressant treatment regulates translation through the posttranslational modifications of the components in translation regulatory pathway. Chronic treatment of fluoxetine triggers the activation of the mTOR signaling pathway (upward arrow) leading to phosphorylation of 4E-BPs and S6K1. A single treatment of a subanesthetic dose of ketamine suppresses eEF2K activity (downward arrow) to increase protein synthesis, including BDNF, through dephosphorylation of eEF2.

Candidate Homo sapiens genes, from OCR of the figure and alias matching: MTOR, EEF2, BDNF, EEF2K
